MNXR145790: Nitrate reductase (Menaquinol-8) (periplasm)

Reaction: PMF (MNXM01) [side 1] + nitrite (MNXM107) [side 1] + menaquinone-8 (MNXM1370054) [side 1] + H2O (WATER) [side 1] = PMF (MNXM01) [side 2] + menaquinol-8 (MNXM1368770) [side 1] + nitrate (MNXM732398) [side 1]
Mass and charge balanced. Transport between compartments.
Compounds:
- PMF (MNXM01; mnx:PMF), H, charge 1, SMILES [H+]
- nitrite (MNXM107; chebi:16301), NO2, charge -1, SMILES O=N[O-]
- menaquinone-8 (MNXM1370054; chebi:44027), C51H72O2, charge 0, SMILES CC(C)=CCC/C(C)=C/CC/C(C)=C/CC/C(C)=C/CC/C(C)=C/CC/C(C)=C/CC/C(C)=C/CC/C(C)=C/CC1=C(C)C(=O)C2=C(C=CC=C2)C1=O
- H2O (WATER; mnx:WATER), H2O, charge 0, SMILES [H]O[H]
- menaquinol-8 (MNXM1368770; chebi:61684), C51H74O2, charge 0, SMILES CC(C)=CCC/C(C)=C/CC/C(C)=C/CC/C(C)=C/CC/C(C)=C/CC/C(C)=C/CC/C(C)=C/CC/C(C)=C/CC1=C(C)C(O)=C2C=CC=CC2=C1O
- nitrate (MNXM732398; chebi:17632), NO3, charge -1, SMILES O=[N+]([O-])[O-]

The same reaction in each source database:
- ModelSEED rxn09003 (Nitrate reductase (Menaquinol-8) (periplasm); NO3R2pp; Nitrate reductase (Menaquinol-8)): H+ [outside] + Nitrate [inside] + Menaquinol 8 [inside] = H2O [inside] + Nitrite [inside] + Menaquinone 8 [inside]
- ModelSEED rxn10121 (Nitrate reductase (Menaquinol-8); NO3R2): H+ [outside] + Nitrate [inside] + Menaquinol 8 [inside] = H2O [inside] + Nitrite [inside] + Menaquinone 8 [inside]
